# Xanthomonas phage major coat protein
KEGG ortholog K27022
Symbol: gp05
